Organism: Homo sapiens
Source: TRRUST v2
Content: regulatory links found by sentence-based text mining and checked by hand

Activated targets (1):
- MAOA (monoamine oxidase A): PMID 22169038

Repressed targets (1):
- HES1 (hes family bHLH transcription factor 1): PMID 21573214

Targets reported both ways (1):
- ASCL1 (achaete-scute family bHLH transcription factor 1): PMID 21573214

Transcription factor: NHLH2 (nescient helix-loop-helix 2)
